# Nonsense-mediated mRNA decay
Type: phenotype
Organism: Homo sapiens
Identifier: SIGNOR-PH175

Curated causal relations that act on it:
Upf-EJC (complex: UPF1, UPF3B, UPF2) up-regulates Nonsense-mediated mRNA decay (phenotype).
  Evidence (PMID 17803942; Homo sapiens, HeLa cell): The three Up-frameshift (Upf) proteins, Upf1, Upf2, and Upf3 that together form the Upf complex, constitute the conserved core of NMD from yeast to humans. hUpf3b Forms Multiple Contacts with the EJC and Depends on hUpf2 for Complex Formation with hUpf1. the hUpf complex communicates with the EJC and triggers NMD in the cytoplasm.